AKT(PKB)-FOXO signaling ( Insulin receptor signaling (C. elegans) )

Organism: Caenorhabditis elegans
Source: INOH (Pathway Commons 12) MI0034003

Sub-pathways:
- Negative regulation of gene expression ( Insulin receptor signaling (C. elegans) )

References, PMID: 19159343

Members (sub-pathways included) (2): akt-1, daf-16